# HIRA complex 2
Type: complex
Organism: Homo sapiens
Identifier: SIGNOR-C462
Members: HIRA, UBN2, CABIN1

Targets:
HIRA complex 2 (complex) stabilizes H3-3A by binding. PMID 30285846